Pathway: ADP-L-glycero-beta-D-manno-heptose biosynthesis
Organism: Psychromonas ingrahamii (strain DSM 17664 / CCUG 51855 / 37)

Class: Nucleotide-sugar biosynthesis

Sub-pathway: ADP-L-glycero-beta-D-manno-heptose from D-glycero-beta-D-manno-heptose 7-phosphate
Step 1 of 4: Bifunctional protein HldE, gene hldE (Ping_3361), UniProt A1SZY2, EC 2.7.1.167, 2.7.7.70
  D-glycero-beta-D-manno-heptose 7-phosphate + ATP = D-glycero-beta-D-manno-heptose 1,7-bisphosphate + ADP + H(+) [RHEA:27473]
  D-glycero-beta-D-manno-heptose 1-phosphate + ATP + H(+) = ADP-D-glycero-beta-D-manno-heptose + diphosphate [RHEA:27465]
  Evidence for the pathway: by sequence model
Step 3 of 4: Bifunctional protein HldE, gene hldE (Ping_3361), UniProt A1SZY2, EC 2.7.1.167, 2.7.7.70
  D-glycero-beta-D-manno-heptose 7-phosphate + ATP = D-glycero-beta-D-manno-heptose 1,7-bisphosphate + ADP + H(+) [RHEA:27473]
  D-glycero-beta-D-manno-heptose 1-phosphate + ATP + H(+) = ADP-D-glycero-beta-D-manno-heptose + diphosphate [RHEA:27465]
  Evidence for the pathway: by sequence model
Step 4 of 4: ADP-L-glycero-D-manno-heptose-6-epimerase, gene hldD (Ping_0335), UniProt A1SRT6, EC 5.1.3.20
  ADP-D-glycero-beta-D-manno-heptose = ADP-L-glycero-beta-D-manno-heptose [RHEA:17577]
  Cofactors: NADP(+)
  Evidence for the pathway: by sequence model
